Organism: Mus musculus
Assembly: Hetero 22-mer

Components:
the complex Complement component C1q complex (CPX-4981), 1 copy
C1s2 processed chain (Complement C1s-1 subcomponent, UniProt Q8CFG8-PRO_0000042197), 2 copies
C1s2 processed chain (Complement C1s-1 subcomponent, UniProt Q8CFG8-PRO_0000042198), 2 copies
C1rb processed chain (Complement C1r-B subcomponent, UniProt Q8CFG9-PRO_0000042188), 2 copies
C1rb processed chain (Complement C1r-B subcomponent, UniProt Q8CFG9-PRO_0000042189), 2 copies

All protein subunits: C1qa, C1qb, C1qc, C1rb, C1s2
EC: 3.4.21.41, 3.4.21.42
Evidence: biological system reconstruction evidence based on inference from background scientific knowledge used in manual assertion (ECO:0005547)
References: PMID 12513694, PMID 29311313, PMID 6250896, PMID 11527969, PMID 28104818, PMID 26489954

Complex: Complement C1 complex, C1rb-C1sb variant
Complex Portal accession: CPX-4985

The first component of the classical serum complement system. In the presence of calcium, the C1q complex (CPX-4981) associates with the C1S-C1R-C1R-C1S tetramer. When C1q binds to an activating target, a conformational change triggers the auto-activation of the associated C1R protease (converting the pro-enzyme into an activated form), which activates C1S. C1S then cleaves the Arg-|-Ala bond in complement component C4 to form C4a and C4b, and the Lys(or Arg)-|-Lys bond in complement component C2 to form C2a and C2b. The C1r and C1s genes are duplicated in the mouse: C1ra and C1sa (CPX-4984) are homologous to the human genes, whereas C1rb and C1sb are reported to be expressed exclusively in two male reproductive accessory glands.

Properties: 2xC1R-2xC1S adopts an extended structure in solution in which the two C1R-C1S dimers are linked by a central interaction between the catalytic domains of C1R. Dimer formation is calcium-dependent, with each heterodimer binding a total of six Ca2+, with a single Ca2+ in each domain. It folds to form a more compact structure to bind to the six collagenous stems of the C1q complex.

Gene Ontology: extracellular region (GO:0005576); complement component C1 complex (GO:0005602); serine-type endopeptidase activity (GO:0004252); complement activation, classical pathway (GO:0006958); calcium ion binding (GO:0005509)